MNXR134923: 12-methyl-3-oxo-tridecanoyl-ACP:NADP+ oxidoreductase

Reaction: NADP(+) (MNXM5) + 12-methyl-3-hydroxy-tridecanoyl-ACP (MNXM9683) = NADPH (MNXM738702) + 12-methyl-3-oxo-tridecanoyl-ACP (MNXM9685)
Not balanced or not checked.
Compounds:
- NADP(+) (MNXM5; chebi:58349), C21H25N7O17P3, charge -3, SMILES NC(=O)C1=CC=C[N+]([C@@H]2O[C@H](COP(=O)([O-])OP(=O)([O-])OC[C@H]3O[C@@H](N4C=NC5=C4N=CN=C5N)[C@H](OP(=O)([O-])[O-])[C@@H]3O)[C@@H](O)[C@H]2O)=C1
- 12-methyl-3-hydroxy-tridecanoyl-ACP (MNXM9683; seedM:cpd11563)
- NADPH (MNXM738702; chebi:57783), C21H26N7O17P3, charge -4, SMILES NC(=O)C1=CN([C@@H]2O[C@H](COP(=O)([O-])OP(=O)([O-])OC[C@H]3O[C@@H](N4C=NC5=C4N=CN=C5N)[C@H](OP(=O)([O-])[O-])[C@@H]3O)[C@@H](O)[C@H]2O)C=CC1
- 12-methyl-3-oxo-tridecanoyl-ACP (MNXM9685; seedM:cpd11562)
EC numbers: 1.1.1.0

The same reaction in each source database:
- ModelSEED rxn05426 (12-methyl-3-oxo-tridecanoyl-ACP:NADP+ oxidoreductase): NADPH + H+ + 12-methyl-3-oxo-tridecanoyl-ACP = NADP + 12-methyl-3-hydroxy-tridecanoyl-ACP
